A drug group

Class:
- Cardiovascular agent
- DG01653  Antiarrhythmics

This drug group is Class III antiarrhythmic agent.
KEGG drug group DG01648

Members:
- Amiodarone
- D02910  Amiodarone (USAN/INN)
- D00636  Amiodarone hydrochloride (JP19/USP)  <JP/US>
- D00645  Bretylium tosylate (USP); Bretylium tosilate (INN)
- D07428  Bunaftine (INN)
- D00647  Dofetilide (JAN/USP/INN)  <US>
- Ibutilide
- D08060  Ibutilide (INN)
- D00648  Ibutilide fumarate (USP)  <US>
- Tedisamil
- D06652  Tedisamil (USAN)
- D06653  Tedisamil sesquifumarate (USAN)
- Dronedarone
- D02537  Dronedarone (INN)
- D03914  Dronedarone hydrochloride (USP)  <US>
- D06665  Vernakalant hydrochloride (USAN)
- Sotalol
- D08525  Sotalol (INN)
- D01026  Sotalol hydrochloride (JAN/USP)  <JP/US>
- D01856  Nifekalant hydrochloride (JAN)  <JP>
- D02746  Acecainide hydrochloride (USAN)
- D03037  Azimilide dihydrochloride (USAN)
- D04955  Sematilide hydrochloride (USAN)

Comment:
- ATC code: C01BD
